Organism: Homo sapiens
Source: UniProt family, family

Members (5):
IFIT1, IFIT1B, IFIT2, IFIT3, IFIT5

Category: IFIT